TYW3 (Homo sapiens): relations recorded in HumanCyc
Pathway Commons derived these pairs by rule from the database's reactions. Any PMIDs belong to those reactions, and may not test the pair.

TYW3 catalyses a step that follows the step catalysed by MAT1A [PMID 9175157]; MAT2A [PMID 9175157]; MAT2B [PMID 9175157].
TYW3 catalyses a step that precedes the step catalysed by AHCY [PMID 18769049]; AHCYL1; AHCYL2; TYW5 [PMID 20972222].